The PTS Lactose-N,N'-Diacetylchitobiose-β-glucoside (Lac) Family (TC 4.A.3)

Transporter Classification Database family. Class 4: Group Translocators; subclass 4.A: Phosphotransfer-driven Group Translocators. Superfamily: PTS-GFL Superfamily. 17 transport systems.

4.A.3.1.1  Lactose (Lac) porter, LacEF (Kowolik and Hengstenberg 1998). This system is 87% identical to the LacEF ortholog in Streptococcus mutans (Rosey and Stewart 1992).
Example: Lactose (Lac) IICB-IIA complex of Staphylococcus aureus IIA (LacF) (P02909) IIBC (LacE) (P11162) [Bacteria]
Substrates: alpha-lactose
Proteins: lacF (P0A0D6) - PTS system lactose-specific EIIA component - Staphylococcus aureus; lacE (P11162) - PTS system lactose-specific EIICB component - Staphylococcus aureus
PMIDs: 2824493, 4096897, 7306504, 7138836, 1881873
Pfam: PF02255, PF02378, PF02302

4.A.3.1.2  Lactose PTS group translocator #1, IIA/IICB (Francl et al. 2012).
Example: Lactose PTS porter #1of Lactobacillus gasseri [Firmicutes]
Substrates: alpha-lactose
Proteins: Q045X4 - PTS system lactose-specific IIA component, Lac family; Q045X3 - PTS system lactose-specific IIB component, Lac family / PTS system lactose-specific IIC component, Lac family

4.A.3.1.3  Lactose PTS group translocator #2, IIA/IICB (Francl et al. 2012).
Example: Lactose PTS porter #2 of Lactobacillus gasseri [Firmicutes]
Substrates: alpha-lactose
Proteins: Q045H4 - Cellobiose-specific PTS system IIA component - Lactobacillus gasseri; Q045H3 - PTS system lactose-specific IIB component, Lac family / PTS system lactose-specific IIC component, Lac family - Lactobacillus gasseri

4.A.3.2.1  N,N'-diacetylchitobiose (Chb) porter (also transports cellobiose; Kachroo et al., 2007).Bacteria N,N'-diacetylchitobiose (Chb) IIC-IIB-IIA complex of E. coli IIA (ChbA), spP17335 IIB (ChbB), spP17409 IIC (ChbC), spP17334
Substrates: N-acetyl-beta-D-glucosaminyl-(1->4)-N-acetyl-aldehydo-D-glucosamine, cellobiose
Proteins: chbC (P17334) - PTS system N,N'-diacetylchitobiose-specific EIIC component - Escherichia coli (strain K12); chbA (P69791) - PTS system N,N'-diacetylchitobiose-specific EIIA component - Escherichia coli (strain K12); chbB (P69795) - PTS system N,N'-diacetylchitobiose-specific EIIB component - Escherichia coli (strain K12)
Structures: 1WCR, 2WWV, 2WY2, 1E2B, 1H9C, 1IIB, 2LRK, 2LRL
PMIDs: 2179047, 1630305, 9097039, 9278503, 16738553, 9405618, 10913117, 10913118, 10913122, 2092358, 10913119, 8003964, 9041631, 9032081, 15919996
Pfam: PF02255, PF02302, PF02378

4.A.3.2.2  Lichenan oligosaccharide (Lic) porter: LicA-LicB-LicC of 110, 102 and 452 aas, respectively. Functions with LicH, a P-β-glucosidase (P46320).
Example: Lichenan oligosaccharide (Lic) IIC-IIB-IIA complex of Bacillus subtilis IIA (LicA), spP46319 IIB (LicB), spP46318 IIC (LicC), spP46317 [Bacteria]
Substrates: beta-glucoside
Proteins: licC (P46317) - Lichenan permease IIC component - Bacillus subtilis (strain 168) - 10 TMS - Cell membrane / Multi-pass membrane protein; licB (P46318) - Lichenan-specific phosphotransferase enzyme IIB component - Bacillus subtilis (strain 168) - Cytoplasm; licA (P46319) - Lichenan-specific phosphotransferase enzyme IIA component - Bacillus subtilis (strain 168) - Cytoplasm
PMIDs: 8990303, 8969509, 9384377, 17218307
Pfam: PF02255, PF02302, PF02378

4.A.3.2.3  N,N'-diacetylchitobiose porter, ChbABC
Example: N,N'diacetylchitobiose (Chb) IIC-IIB-IIA complex of Borrelia burgdorferi IIA (ChbA), AAC66323 IIB (ChbB), AAC66322 IIC (ChbC), AAC66324 [Bacteria]
Substrates: N-acetyl-beta-D-glucosaminyl-(1->4)-N-acetyl-aldehydo-D-glucosamine
Proteins: celB (O50980) - ChbC - Borrelia burgdorferi (Lyme disease spirochete) - 12 TMS - Periplasm; B1U21_RS00025 (O50981) - ChbA - Borrelia burgdorferi (Lyme disease spirochete) - Periplasm; O50982 - ChbB - Borrelia burgdorferi (Lyme disease spirochete) - Periplasm
Structures: 2L2Q
PMIDs: 9403685
Pfam: PF02255, PF02302, PF02378

4.A.3.2.4  The cellobiose-specific (PtcA-PtcB-CelB) porter (Kowalczyk et al., 2008 ).
Example: PtcA-PtcB-CelB of Lactococcus lactis: CelB (C)(Q9CJ32) PtcB (B)(Q9CIF0) PtcA (A)(Q9CIE9) [Bacteria]
Substrates: cellobiose
Proteins: ptcA (Q9CIE9) - PTS system cellobiose-specific EIIA component - Lactococcus lactis subsp. lactis (strain IL1403) (Streptococcus lactis) - Membrane / Multi-pass membrane protein; ptcB (Q9CIF0) - PTS system cellobiose-specific EIIB component - Lactococcus lactis subsp. lactis (strain IL1403) (Streptococcus lactis); celB (Q9CJ32) - PTS system cellobiose-specific EIIC component - Lactococcus lactis subsp. lactis (strain IL1403) (Streptococcus lactis)
PMIDs: 11337471
Pfam: PF02255, PF02302, PF02378

4.A.3.2.5  The N,N' -diacetylchitobiose Enzyme II (Toratani et al., 2008) (>80% identical to the E. coli enzyme (4.A.3.2.1)). The IIA protein is the Serratia glucose IIA which is nearly identical to the E. coli IIAGlc (Crr).
Example: The N,N' -diacetylchitobiose Enzyme II of Serratia marcescens IIA (ChbA) - Q8L3C4 IIB (ChbB) - Q8L3C3 IIC (ChbC) - Q8L3C2 [Proteobacteria]
Substrates: N-acetyl-beta-D-glucosaminyl-(1->4)-N-acetyl-aldehydo-D-glucosamine
Proteins: Q8L3C2 - ChbC - Serratia marcescens GN=chbC PE=4 SV=1 - 10 TMS - Nucleus; Q8L3C3 - ChbB - Serratia marcescens GN=chbB PE=4 SV=1 - Nucleus; Q8L3C4 - IIA aka Crr - Serratia marcescens GN=crr PE=4 SV=1 - Nucleus
PMIDs: 12618440
Pfam: PF00358, PF02302, PF02378

4.A.3.2.6  Glucosamine β(1→4) glucosamine (GlcN)2 (glucosamine dimer) transporter, VC1281-1283 (IIB; IIC; IIA, respectively) (Meibom et al., 2004)Proteobacteria(GlcN)2 transporter of Vibrio cholerae (IIA-IIB-IIC) IIB (Q9KSH5) IIA (Q9KSH3) IIC (Q9KSH4)
Proteins: Q9KSH3 - VC_1283 aka IIA - Vibrio cholerae GN=VC_1283 PE=4 SV=1 - Cell outer membrane / Multi-pass membrane protein; Q9KSH4 - VC_1282 aka IIC - Vibrio cholerae GN=VC_1282 PE=4 SV=1 - 10 TMS - Cell outer membrane / Multi-pass membrane protein; Q9KSH5 - VC_1281 aka IIB - Vibrio cholerae GN=VC_1281 PE=4 SV=1 - Cell outer membrane / Multi-pass membrane protein
PMIDs: 10952301
Pfam: PF02302, PF02255, PF02378

4.A.3.2.7  N,N'-diacetylchitobiose (cellobiose) PTS permease, CelABC (IIABC). Essential for normal virulence and biofilm formation by K. pneumoniae which causes pyogenic liver abscesses (Wu et al. 2012). 88% identical to the diacetylchitobiose II (4.A.3.2.1) of E. coli. These two proteins are probably orthologous.
Example: CelABC of Klebsiella pneumoniae [Proteobacteria]
Substrates: N-acetyl-beta-D-glucosaminyl-(1->4)-N-acetyl-aldehydo-D-glucosamine
Proteins: C4X746 - PEP-dependent phosphotransferase enzyme III - Klebsiella pneumoniae subsp. pneumoniae NTUH-K2044 - 1 TMS; C4X744 - Cellobiose-specific PTS family enzyme IIB component - Klebsiella pneumoniae subsp. pneumoniae NTUH-K2044; C4X745 - PEP-dependent phosphotransferase enzyme II - Klebsiella pneumoniae subsp. pneumoniae NTUH-K2044 - 10 TMS

4.A.3.2.8  N-, N'-diacetylchitobiose PTS permease, IIABCChb (Also called IIABCCel for cellbiose). The crystal structure of the 10 TMS IIC membrane component has been determined by x-ray crystallography (Cao et al. 2011).
Example: ChbIIABC of Bacillus cereus ChbA (CelA); IIB (100 aas) (Q72XP9) ChbB (CelB); IIC (433 aas) (Q72XQ0) ChbC (CelC); IIA (106 aas) (Q72XQ1) [Firmicutes]
Proteins: Q72XP9 - PTS system, cellobiose-specific IIB component - Bacillus cereus (strain ATCC 10987); Q72XQ0 - PTS system, cellobiose-specific IIC component - Bacillus cereus (strain ATCC 10987) - 10 TMS; Q72XQ1 - PTS system, cellobiose-specific IIA component - Bacillus cereus (strain ATCC 10987)
Structures: 3QNQ

4.A.3.2.9  PTS-type lactose transporter, IIC-IIB-IIA (Imai and Hall 1981; Hall et al. 1982).
Example: Lactose permease of Klebsiella pneumoniae [Proteobacteria]
Substrates: alpha-lactose
Proteins: U5MFA1 - PTS lactose transporter subunit IIC - Klebsiella pneumoniae; U5MIE1 - PTS lactose transporter subunit IIB - Klebsiella pneumoniae CG43 - 1 TMS; U5MLJ3 - PTS lactose transporter subunit IIA - Klebsiella pneumoniae CG43

4.A.3.2.10  Oligo β-(gluco)mannoside (derived from (gluco)mannan))-specific PTS transporter, GmuABC (YdhNMO). The glucomannan utilization operon (gmuBACDREFG, formerly ydhMNOPQRST) of Bacillus subtilis has been characterized (Sadaie et al. 2008). Transcription of the operon is induced by konjac glucomannan and requires the last mannanase gene (gmuG). Cellobiose and mannobiose, possible degradation products of glucomannan by GmuG, are strong inducers of transcription. An internal regulatory gene (gmuR) encodes a repressor of the operon, as disruption of this gene enhances transcription of the operon in the absence of inducers. The expression of the glucomannan utilizing operon is thus induced by degraded glucomannan products, and repressed by an internal repressor (Sadaie et al. 2008). This system is induced by the presence of cellobiose in the growth medium (Chen et al. 2025).
Example: GmuABC of Bacillus subtilis GmuA, IIA, 110 aas, O05506 GmuB, IIB, 103 aas, O05505 GmuC, IIC, 422 aas and 10 TMSs, O05507
Substrates: mannan, glucan, glucomannan, glucooligosaccharide, mannooligosaccharide, cellobiose, beta-mannobiose
Proteins: gmuA (O05506) - PTS system oligo-beta-mannoside-specific EIIA component - Bacillus subtilis (strain 168); gmuB (O05505) - PTS system oligo-beta-mannoside-specific EIIB component - Bacillus subtilis (strain 168) - Cytoplasm; gmuC (O05507) - PTS system oligo-beta-mannoside-specific EIIC component - Bacillus subtilis (strain 168) - 10 TMS - Cell membrane / Multi-pass membrane protein

4.A.3.2.11  Cellobiose PTS transporter with one IIC protein, CelC1, of 435 aas and 10 predicted TMSs(Q8Y3Z4, and two sets of IIAB proteins, CelA1 (100 aas; Q927F6) and CelB1 (101 aas; Q8Y3Z5) as well as CelA2 (100 aas; Q92AT9) and CelB2 (102 aas; Q8Y6G7). Another IIC-like protein was also found (454 aas; 10 TMSs; Q8Y3X1) but it did not phosphorlyate cellobiose, and its function was not identified. Transcription of these genes is regulated by CelR (Cao et al. 2019). UniProt acc#s for CelB1, CelA1 and CelC1 of E. faecalis are, respectively, Q836U0, Q836T9 and Q836T8.
Example: CelA1/A2/B1/B2/C1 of Listeria monocytogenes
Substrates: cellobiose
Proteins: lmo2684 (Q8Y3Z4) - Permease IIC component - Listeria monocytogenes serovar 1/2a (strain ATCC BAA-679 / EGD-e) - 10 TMS - Membrane / Multi-pass membrane protein; lmo2685 (Q927F6) - Lmo2685 protein - Listeria monocytogenes serovar 1/2a (strain ATCC BAA-679 / EGD-e); lmo2683 (Q8Y3Z5) - Lmo2683 protein - Listeria monocytogenes serovar 1/2a (strain ATCC BAA-679 / EGD-e); lmo1719 (Q92AT9) - Lmo1719 protein - Listeria monocytogenes serovar 1/2a (strain ATCC BAA-679 / EGD-e); lmo1720 (Q8Y6G7) - Lmo1720 protein - Listeria monocytogenes serovar 1/2a (strain ATCC BAA-679 / EGD-e)

4.A.3.2.12  PTS gentiobiose (glucosyl β-1,6-glucose) transporter, subunit IIC of 444 aas and 10 TMSs. May also transport several other beta-glucosides including inaribiose (β-1,3), chitobiose (NAcGlu-β-1,4), N(4)-β-Nacetyl-D-glucosaminyl-L-Asn (asparagine), chitobiose (NAG-β-1,4-NAG) and sophorose (β-1,2) (Combret et al. 2025). This PTS system is under the control of CelR, a LevR-like transcriptional activator (Combret et al. 2025). It uses IIA and IIB proteins from another PTS transporter, CelA1 and CelB1 (see TC# 4.A.3.2.13).
Example: GenB (IICGen) of Enterococcus faecalis
Substrates: gentiobiose, sophorose
Proteins: WP_002355207 - WP_002355207.1 MULTISPECIES: PTS sugar transporter subunit IIC - Enterococcus - 10 TMS; WP_002355919 - WP_002355919.1 MULTISPECIES: PTS lactose/cellobiose transporter subunit IIA - Bacillota; WP_002355918 - WP_002355918.1 MULTISPECIES: PTS sugar transporter subunit IIB - Bacteria

4.A.3.2.13  Cellobiose PTS Enzyme IIC, IIA and IIB, Cel1C, Cel1A and Cel1B, respectively. Cel1C has 425 aas and 10 predicted TMSs (Combret et al. 2025). This system is the dominant cellobiose uptake system in E. faecalis.
Example: CelCAB of Enterococcus faecalis
Substrates: cellobiose, cellotriose
Proteins: WP_002355920 - WP_002355920.1 MULTISPECIES: PTS sugar transporter subunit IIC - Bacillota - 10 TMS; WP_002355919 - WP_002355919.1 MULTISPECIES: PTS lactose/cellobiose transporter subunit IIA - Bacillota; WP_002355918 - WP_002355918.1 MULTISPECIES: PTS sugar transporter subunit IIB - Bacteria

4.A.3.2.14  PTS transporter, IICAB2cel. IIC has 487 aas and 10 predicted TMSs. This system transports cellobiose, cellotriose, and cellotetraose, and possible higher MW oligosaccharides in this series. It has its own IIB protein but uses the IIA protein of the Cel1 system (TC# 4.A.3.2.13) (Combret et al. 2025). In addition to IIC, IIA and IIB, three additional proteins seem to be required for function, although what these biochemical functions are is not known. These proteins are designated CelG (73 aas), CelH (67 aas) and CelI (137 aas) and are the last three proteins included in this system in TCDB (see Combret et al. 2025 for more details). UniProt acc #s for CelB2, CelC2, CelG, CelH and CelI of E. faecalis are Q836U5, Q836U4, Q836U3, Q836U2, and Q836U1, respectively.
Example: IICAB2Cel of Enterococcus faecalis
Substrates: cellooligosaccharide, alpha-maltotetraose, cellobiose, cellotriose, beta-cellopentaose
Proteins: WP_002364646 - WP_002364646.1 MULTISPECIES: PTS sugar transporter subunit IIC - Enterococcus - 11 TMS; WP_002355919 - WP_002355919.1 MULTISPECIES: PTS lactose/cellobiose transporter subunit IIA - Bacillota; WP_002355913 - WP_002355913.1 MULTISPECIES: PTS sugar transporter subunit IIB - Enterococcus; WP_002355915 - WP_002355915.1 MULTISPECIES: hypothetical protein - Enterococcus; WP_002355916 - WP_002355916.1 MULTISPECIES: DUF3188 domain-containing protein - Enterococcus - 2 TMS; WP_002355917 - WP_002355917.1 MULTISPECIES: DUF3284 domain-containing protein - Enterococcus